Organism: Homo sapiens
Source: DIANA-TarBase

Experimentally supported targets (35):
RNF41, KCTD12, DOC2B, MELTF, FUBP3, CIZ1, PEX2, CD276, CDK12, RNF150, NF2, ELL2, CGN, RABEP1, CTB-134H23.2, MYH9, EIF2S1, TGOLN2, IGF2, EGR1, PSAT1, PLCB4, PRUNE2, MYC, MTCL2,
STK40, KRT8, VGF, BIRC6, SLC30A8, SRSF11, COL4A2, PPP1R12C, TSPAN7, ZNF891

microRNA: hsa-miR-1914-3p
